Organism: Homo sapiens
Location: Cell membrane; Multi-pass membrane protein
General function: Involved in G-protein coupled receptor protein signaling pathway
Specific function: This is one of the several different receptors for 5- hydroxytryptamine (serotonin), a biogenic hormone that functions as a neurotransmitter, a hormone, and a mitogen. The activity of this receptor is mediated by G proteins that inhibit adenylate cyclase activity
Domains: 7tm_1 (PF00001)

## Associated metabolites
Serotonin; N-Desmethyleletriptan (PMID 17139284, 17016423); Ziprasidone (PMID 17848919); Aripiprazole (PMID 17848919)

## Gene Ontology
Component: cell part; integral to membrane; intrinsic to membrane; membrane part
Process: signaling; signaling pathway; cell surface receptor linked signaling pathway; g-protein coupled receptor protein signaling pathway

## References
PMID 14574404, PMID 15489334, PMID 10391209, PMID 15014171, PMID 1608964, PMID 1733778, PMID 1513320

Protein: 5-hydroxytryptamine receptor 1E (gene HTR1E, UniProt P28566, HMDBP10858, locus 6q14-q15); also called 5-HT-1E, 5-HT1E, S31, Serotonin receptor 1E